Mechanical ventilation modulates Toll-like receptor-3-induced lung inflammation via a MyD88-dependent, TLR4-independent pathway: a controlled animal study
Mechanical ventilation modulates Toll-like receptor-3-induced lung inflammation via a MyD88-dependent, TLR4-independent pathway: a controlled animal study. Carrie D Chun, et al. BMC Pulm Med. 2010;10:57-57. PMC3002319, F1

Schematic of study strategy to test whether pro-inflammatory endogenous ligands are generated during mechanical ventilation: (A) experiment#1 - evaluation of MyD88-dependent signaling during mechanical ventilation and TLR3 activation in WT and MyD88-/- mice; (B) experiment#2 - evaluation of TLR4-dependent signaling during mechanical ventilation and TLR3 activation in WT and TLR4-/- mice.

Candidate Homo sapiens genes, from OCR of the figure and alias matching: TLR3, MYD88, TRIM69, TICAM1, TLR4
